PET112 (SGD:S000000176)
GO-CAM causal activity model. Organism: Saccharomyces cerevisiae S288C.

Annotated activities:
- PET112 has glutaminyl-tRNA synthase (glutamine-hydrolyzing) activity [PMID 19417106]
- PET112 acts in mitochondrial translation [PMID 8082172]
Other statements:
- PET112 (located in mitochondrion) [PMID 14576278]
- PET112 (located in mitochondrion) [PMID 16823961]
- PET112 (located in mitochondrion) [PMID 19417106]
- PET112 (located in mitochondrion) [PMID 24769239]
- PET112 (part of glutamyl-tRNA(Gln) amidotransferase complex) [PMID 19417106]